MNXR111027: dihydroflavonol,2-oxoglutarate:oxygen oxidoreductase

Reaction: 2-oxoglutarate + (2R,3R)-Dihydroflavonol + O2 = CO2 + succinate + flavonol + H2O
Mass and charge balanced.
Compounds:
- 2-oxoglutarate (MNXM1368744; chebi:16810), C5H4O5, charge -2, SMILES O=C([O-])CCC(=O)C(=O)[O-]
- (2R,3R)-Dihydroflavonol (MNXM730550; keggC:C21417), C15H12O3, charge 0, SMILES O=C1C2=CC=CC=C2O[C@H](C2=CC=CC=C2)[C@H]1O
- O2 (MNXM735438; chebi:15379), O2, charge 0, SMILES O=O
- CO2 (MNXM13; chebi:16526), CO2, charge 0, SMILES O=C=O
- succinate (MNXM25; chebi:30031), C4H4O4, charge -2, SMILES O=C([O-])CCC(=O)[O-]
- flavonol (MNXM4588; chebi:5078), C15H10O3, charge 0, SMILES O=C1C(O)=C(C2=CC=CC=C2)OC2=C1C=CC=C2
- H2O (WATER; mnx:WATER), H2O, charge 0, SMILES [H]O[H]
EC numbers: 1.14.11.23 (Transferred entry: 1.14.20.6); 1.14.20.6 (flavonol synthase)

The same reaction in each source database:
- KEGG R07368 (dihydroflavonol,2-oxoglutarate:oxygen oxidoreductase): Dihydroflavonol + 2-Oxoglutarate + Oxygen <=> Flavonol + Succinate + CO2 + H2O
- ModelSEED rxn05096 (dihydroflavonol,2-oxoglutarate:oxygen oxidoreductase; R07368): O2 + 2-Oxoglutarate + Dihydroflavonol = H2O + CO2 + Succinate + Flavonol
